KEAP1-NFE2L2 pathway

Organism: Homo sapiens
Source: Reactome R-HSA-9755511

The KEAP1:NFE2L2 (KEAP1-NRF2, Kelch-like ECH-associated protein 1-Nuclear Factor (erythroid-derived 2)-like 2) regulatory pathway plays a central role in protecting cells against multiple homeostatic responses including adaptation to oxidative, inflammatory, metabolic, proteotoxic and xenobiotic stresses. The NFE2L2 transcriptome has been implicated in protection against many chronic diseases including cardiovascular, metabolic, neurodgenerative and respiratory diseases (reviewed in Cuadrado et al, 2018; Baird and Yamamoto, 2020). In cancer, NFE2L2 plays a critical role in the metabolic reprogramming, directing metabolic intermediates into the Warburg and pentose phosphate pathways to support proliferative growth and redox homeostasis (reviewed in He et al, 2020; Ge et al, 2020; Hayes et al, 2020; Kitamura and Hotomashi, 2018)
KEAP1 is a redox sensor that together with CUL3/RBX1 forms part of an E3 ubiquitin ligase, which tightly regulates the activity of the transcription factor NFE2L2 by targeting it for ubiquitination and proteasome-dependent degradation. Oxidative modifications or electrophile adduct formation with redox-sensitive cysteines within KEAP1 renders this protein unable to target bound NFE2L2 for ubiquitination and allows newly translated NFE2L2 to accumulate within the cell and translocate to the nucleus where it can promote its transcriptional program (reviewed in Cuadrado et al, 2019; Baird and Yamamoto, 2020).
Evidence (PubMed): 32640524, 32649885, 29507103, 32284348, 32582032, 29450944, 30610225

Parent pathway: Cellular response to chemical stress
Sub-pathways:
- Nuclear events mediated by NFE2L2
- Regulation of BACH1 activity

Steps, following the curated links (steps without a link are placed after those that make their inputs):

(1) TRIM21 ubiquitinates SQSTM1
Inputs: SQSTM1 + 3 ubiquitin
Outputs: K7 ub-SQSTM1
Takes place in: cytosol
Catalyst: TRIM21, ubiquitin protein ligase activity (EC 2.3.2.-)
E3 ubiquitin ligase TRIM21 ubiquitinates SQSTM1 at lysine 7, inhibiting SQSTM1 oligomerization and therefore its ability to sequester and degrade ubiquitinated proteins (Pan et al, 2016). Among the proteins targeted by SQSTM1 is KEAP1, a negative regulator of redox response through KEAP1-mediated degradation of NFE2L2 (reviewed in Baird and Yamamoto, 2020).
Where:
  ubiquitin = any of RPS27A(1-76), UBA52(1-76), UBB(1-76), UBB(77-152), UBB(153-228), UBC(1-76), UBC(77-152), UBC(153-228), UBC(229-304), UBC(305-380), UBC(381-456), UBC(457-532), UBC(533-608), UBC(609-684)
  K7 ub-SQSTM1: with ubiquitinylated lysine at 7
Evidence (PubMed): 32284348, 26942676
Follows, from another pathway: NFE2L2-dependent SQSTM1 gene expression (in Nuclear events mediated by NFE2L2)

(2) SQSTM1 oligomerizes
Inputs: 3 SQSTM1
Outputs: SQSTM1 oligomer
Takes place in: cytosol
Negative regulators: K7 ub-SQSTM1
SQSTM1 oligomerizes by virtue of its PB1 domain. Oligomerization is required for formation of inclusion bodies with ubiquitinated proteins destined for autophagic degradation, and may contribute to phagophore membrane development (Bjorkoy et al, 2005; Ciuffa et al, 2015; Itakura and Mizushima, 2011; reviewed in Lamark et al, 2017).
Where:
  SQSTM1 oligomer = complex of 3 SQSTM1
Evidence (PubMed): 25921531, 21220506, 29233872, 16286508
Follows, from another pathway: NFE2L2-dependent SQSTM1 gene expression (in Nuclear events mediated by NFE2L2)
Followed by: step 10, step 3

(3) SQSTM1 oligomer is phosphorylated
Inputs: SQSTM1 oligomer + ATP
Outputs: ADP + p-S349 SQSTM1 oligomer
Takes place in: cytosol
Catalyst: unknown kinase, protein serine/threonine kinase activity (EC 2.7.11.-)
SQSTM1 is phosphorylated at serine 349 by an unknown kinase (Ichimura et al, 2013; reviewed in Jiang et al, 2015; Lamark et al, 2017; Baird and Yamamoto, 2020). This serine residues lies in the STGE motif of SQSTM1 that mediates the interaction with the KELCH1 domain of KEAP1, and phosphorylation increases the strength of the binding. Binding of phosphorylated SQSTM1 to KEAP1 competes with NFE2L2 for the site and consequently stabilizes NFE2L2 (Ichimura et al, 2013; reviewed in Jiang et al, 2015; Lamark et al, 2017; Baird and Yamamoto, 2020).
Where:
  p-S349 SQSTM1 oligomer = complex of 3 p-S349 SQSTM1
  p-S349 SQSTM1: with O-phospho-L-serine at 349
Evidence (PubMed): 32284348, 26117325, 24011591, 29233872
Followed by: step 4

(4) p-S349 SQSTM1 oligomer binds KEAP1:CUL3:RBX1
Inputs: KEAP1:NEDD8-CUL3:RBX1 + p-S349 SQSTM1 oligomer
Outputs: p-S349 SQSTM1 oligomer:KEAP1:NEDD8-CUL3:RBX1
Takes place in: cytosol
SQSTM1 binds to the KEAP1 subunit of the CRL3 ubiquitin ligase complex through the KEAP1 interacting region (KIR) located at residues 339-358 (Jain et al, 2010). Like NFE2L2, SQSTM1 has a KELCH1-domain binding STGE motif that is thought to interact with the KEAP1 complex in the 'open' conformation. Binding is enhanced by phosphorylation of the SQSTM1 STGE motif (Ichimura et al, 2013; reviewed in Baird and Yamamoto, 2020).
SQSTM1 is a transcriptional target of NFE2L2 and is upregulated in the presence of cellular stressors like reactive oxygen species (ROS) and electrophiles (reviewed in Baird and Yamamoto, 2020). Upregulation of SQSTM1 under stress conditions leads to competition between NFE2L2 and SQSTM1 for KEAP1 binding and results in stabilization of NFE2L2 protein levels. This establishes a positive feedback loop as NFE2L2 is able to translocate into the nucleus to promote expression of its target genes (Jain et al, 2010).
SQSTM1 has also been shown to be a substrate for KEAP1:CUL3:RBX1-mediated ubiquitination. Ubiquitination at lysine 420 increases the ability of SQSTM1 to sequester and degrade target ubiquitinated proteins through selective autophagy (Lee et al, 2017). Some evidence shows that in addition to competing with NFE2L2 for KEAP1-binding, SQSTM1 also targets KEAP1 for sequestration and degradation through the autophagy pathway (Copple et al, 2010; reviewed in Jiang et al, 2015). Sestrin proteins may also play a role in targeting KEAP1 for SQSTM1-dependent autophagy (Bae et al, 2013; Ro et al, 2014).
Where:
  KEAP1:NEDD8-CUL3:RBX1 = complex of G76-NEDD8-K712-CUL3, RBX1, KEAP1
  G76-NEDD8-K712-CUL3: with neddylated lysine at 712
  p-S349 SQSTM1 oligomer:KEAP1:NEDD8-CUL3:RBX1 = complex of KEAP1:NEDD8-CUL3:RBX1, p-S349 SQSTM1 oligomer
Evidence (PubMed): 20452972, 23274085, 32284348, 25040165, 20378532, 26117325, 24011591, 28380357
Followed by: step 5

(5) KEAP1:CUL3:RBX1 ubiquitinates p-S349 SQSTM1 oligomer
Inputs: p-S349 SQSTM1 oligomer:KEAP1:NEDD8-CUL3:RBX1 + 3 ubiquitin
Outputs: ub-K420 p-S349 SQSTM1 oligomer:KEAP1:NEDD8-CUL3:RBX1
Takes place in: cytosol
Catalyst: p-S349 SQSTM1 oligomer:KEAP1:NEDD8-CUL3:RBX1, ubiquitin protein ligase activity (active unit: RBX1) (EC 2.3.2.-)
SQSTM1 is an adaptor protein that mediates aggregation of target proteins for selective autophagy (reviewed in Lamark et al, 2017). SQSTM1 also intersects with the KEAP1:NFE2L2 pathway, as it is both a transcriptional target of NFE2L2 and a regulator of KEAP1. SQSTM1 has also been shown to be a substrate for KEAP1:CUL3:RBX1-mediated ubiquitination: ubiquitination at lysine 420 increases the ability of SQSTM1 to sequester and degrade target ubiquitinated proteins through selective autophagy (Lee et al, 2017; reviewed in Baird and Yamamoto, 2020; Lamark et al, 2017). Some evidence shows that in addition to competing with NFE2L2 for KEAP1-binding, SQSTM1 also targets KEAP1 for sequestration and degradation through the autophagy pathway (Copple et al, 2010; reviewed in Jiang et al, 2015).
Although in this pathway, ubiqutination at K420 is shown after phosphorylation of SQSTM1 at S349, the order and mutual dependence of these two post-translational modifications has not been determined.
Where:
  ub-K420 p-S349 SQSTM1 oligomer:KEAP1:NEDD8-CUL3:RBX1 = complex of ub-K420 p-S349 SQSTM1 oligomer, KEAP1:NEDD8-CUL3:RBX1
  ub-K420 p-S349 SQSTM1 oligomer = complex of 3 ub K420 p-S349 SQSTM1
  ub K420 p-S349 SQSTM1: with O-phospho-L-serine at 349, ubiquitinylated lysine at 420
Evidence (PubMed): 32284348, 20378532, 26117325, 29233872, 28380357
Followed by: step 6

(6) SESN1,SESN1 bind SQSTM1 and KEAP1
Inputs: ub-K420 p-S349 SQSTM1 oligomer:KEAP1:NEDD8-CUL3:RBX1 + SESN1,2
Outputs: SESN1,2:ub-K420 p-S349 SQSTM1 oligomer:KEAP1:NEDD8-CUL3:RBX1
Takes place in: cytosol
SESN1 and SESN2 are proteins with roles in oxidative stress response. Both SESN1 and SESN2 interact with SQSTM1 in the context of a KEAP1:CUL3:RBX1 complex to promote the degradation of KEAP1 by selective autophagy (Bae et al, 2013; Ro et al, 2014). SESN1 and SESN2 may increase the binding affinity of SQSTM1 for its KEAP1 substrate (Bae et al, 2013).
Where:
  SESN1,2 = any of SESN1, SESN2
  SESN1,2:ub-K420 p-S349 SQSTM1 oligomer:KEAP1:NEDD8-CUL3:RBX1 = complex of ub-K420 p-S349 SQSTM1 oligomer:KEAP1:NEDD8-CUL3:RBX1, SESN1,2
Evidence (PubMed): 23274085, 25040165
Followed by: step 7

(7) CUL3:RBX1 ubiquitinates KEAP1
Inputs: SESN1,2:ub-K420 p-S349 SQSTM1 oligomer:KEAP1:NEDD8-CUL3:RBX1 + 3 ubiquitin
Outputs: SESN1,SESN2:ub-K420 p-S349 SQSTM1 oligomer:ub-KEAP1:CUL3:RBX1
Takes place in: cytosol
Catalyst: SESN1,2:ub-K420 p-S349 SQSTM1 oligomer:KEAP1:NEDD8-CUL3:RBX1, ubiquitin protein ligase activity (active unit: RBX1) (EC 2.3.2.-)
KEAP1 is ubiquitinated by the CUL3:RBX1 complex in an SQSTM1-dependent manner (Zhang et al, 2005). Ubiquitination of KEAP1 renders it a substrate for SQSTM1-dependent degradation through the selective autophagy pathway (Zhang et al, 2005; Taguchi et al, 2012).
Where:
  SESN1,SESN2:ub-K420 p-S349 SQSTM1 oligomer:ub-KEAP1:CUL3:RBX1 = complex of ub-K420 p-S349 SQSTM1 oligomer, ub-KEAP1:NEDD8-CUL3:RBX1, SESN1,2
  ub-KEAP1:NEDD8-CUL3:RBX1 = complex of G76-NEDD8-K712-CUL3, RBX1, ub-KEAP1
  ub-KEAP1: with ubiquitinylated lysine
Evidence (PubMed): 15983046, 22872865
Followed by: step 8

(8) MAP1LC3B binds KEAP1 and SQSTM1
Inputs: SESN1,SESN2:ub-K420 p-S349 SQSTM1 oligomer:ub-KEAP1:CUL3:RBX1 + MAP1LC3B
Outputs: MAP1LC3B:SESN1,SESN2:ub-K420 p-S349 SQSTM1 oligomer:ub-KEAP1:CUL3:RBX1
Takes place in: cytosol
SQSTM1 targets ubiquitinated cargo such as KEAP1 for degradation through the selective autophagy pathway. In addition to binding to the KEAP1, SQSTM1 also interacts with LC3 proteins that coat the forming autophagosome (Bjorkoy et al, 2005; Lee et al, 2017; Jain et al, 2010; reviewed in Jiang et al, 2015). Interaction between SQSTM1, ubiquitinated KEAP1 and LC3 proteins is enhanced through the binding of SESN1 and SESN2 proteins (Bae et al, 2013; Ro et al, 2014).
Where:
  MAP1LC3B:SESN1,SESN2:ub-K420 p-S349 SQSTM1 oligomer:ub-KEAP1:CUL3:RBX1 = complex of SESN1,SESN2:ub-K420 p-S349 SQSTM1 oligomer:ub-KEAP1:CUL3:RBX1, MAP1LC3B
Evidence (PubMed): 23274085, 25040165, 26117325, 16286508, 28380357
Followed by: step 9

(9) RBX1:CUL3 dissociates from forming autophagosome
Inputs: MAP1LC3B:SESN1,SESN2:ub-K420 p-S349 SQSTM1 oligomer:ub-KEAP1:CUL3:RBX1
Outputs: MAP1LC3B:SESN1,2:ub K420 p-S349 SQSTM1 oligomer:ub-KEAP1 + NEDD8-CUL3:RBX1
Takes place in: cytosol
KEAP1 is a substrate for SQSTM1-mediated autophagy (Zhang et al, 2005; Jain et al, 2010; Fan et al, 2010; Taguchi et al, 2012). Although this has not been described in molecular detail, SQSTM1-dependent targeting of KEAP1 to the autophagosome presumably involves dissociation of KEAP1 and SQSTM1 from RBX1 and CUL3.
Where:
  MAP1LC3B:SESN1,2:ub K420 p-S349 SQSTM1 oligomer:ub-KEAP1 = complex of ub-K420 p-S349 SQSTM1 oligomer, MAP1LC3B, ub-KEAP1, SESN1,2
  NEDD8-CUL3:RBX1 = complex of G76-NEDD8-K712-CUL3, RBX1
Evidence (PubMed): 20452972, 15983046, 22872865, 20495340

(10) HBV X protein binds SQSTM1 oligomer
Inputs: 6 X + SQSTM1 oligomer
Outputs: SQSTM1 oliogmer:X
Takes place in: cytosol
Chronic hepatitis B virus (HBV) infection stimulates expression of glucose-6-phosphate dehydrogenase (G6PD), the enzyme that catalyzes the first step of the pentose phosphate pathway (PPP). HBV-stimulated G6PD expression depends upon activation of the NFE2L2 pathway through sequestration of the KEAP1 negative regulator of NFE2L2. HBV X protein interacts with SQSTM1, also known as p62, and stimulates formation of an X:SQSTM1:KEAP1 complex. This complex disrupts the KEAP1-dependent ubiquitination of NFE2L2, stabilizing the transcription factor and allowing it to translocate to the nucleus to stimulate expression of target genes including G6PD (Liu et al, 2017; reviewed in Baird and Yamamoto, 2020; Bender and Hildt, 2019).
Where:
  SQSTM1 oliogmer:X = complex of 6 X, SQSTM1 oligomer
Evidence (PubMed): 26583321, 32284348, 31546975

(11) NRF2 binds KEAP1 E3 complex
Inputs: 2 KEAP1:NEDD8-CUL3:RBX1 + NFE2L2
Outputs: KEAP1:NEDD8-CUL3:RBX1:NFE2L2
Takes place in: cytosol
Negative regulators: SQSTM1 oliogmer:X | PALB2 | DPP3 | CDKN1A | BRCA1 [nucleoplasm] | AMER1 | ub-K420 p-S349 SQSTM1 oligomer:KEAP1:NEDD8-CUL3:RBX1 (active unit: SQSTM1 oligomer)
Under the basal resting conditions, cytosolic Nuclear factor erythroid 2-related NFE2L2 (NRF2) is maintained at low basal levels by constitutive proteasomal degradation. Kelch-like ECH associated protein 1 (KEAP1), which is a substrate adaptor protein for the Cullin 3 (CUL3)-dependent E3 ubiquitin ligase complex binds with and represses NFE2L2 by promoting its ubiquitination and subsequent proteasomal degradation (Itoh et al. 1999, Cullinan et al. 2004, Kobayashi et al. 2004, Zhang et al. 2004, Furukawa & Xiong 2005). Therefore, the KEAP1–CUL3–E3 ubiquitin ligase complex tightly regulates NFE2L2 protein to maintain it at a low level. NFE2L2 contains seven functional domains, known as Neh1-Neh7. Neh2 domain contains two motifs termed ETGE and DLG that are involved in interacting with KEAP1. The ETGE and the DLG motifs have overlapping binding sites on KEAP1, with the ETGE motif mediating a higher affinity interaction with KEAP1 than the DLG motif. One molecule of NFE2L2 interacts simultaneously with two KEAP1 molecules, with the DLG motif and the ETGE motif on NFE2L2 contacting similar sites on each member of the KEAP1 dimer (Tong et al, 2006; McMahon et al, 2006; Baird et al, 2013; Fukutomi et al, 2014). This complex assembly positions NFE2L2 appropriately to be ubiquitinated by the CUL3/RBX1 ubiquitin ligase, targeting it for degradation. In the presence of electrophiles or other NFE2L2 inducers, conformational changes within KEAP1 occur as inducers interact with KEAP1 'sensor cysteines'. These conformational changes disrupt the KEAP1-DLG motif interaction, repositioning NFE2L2 within the KEAP1 complex in such a way as to prevent its ubiquitination. In this 'hinge and latch model', saturation of the KEAP1:CUL3:RBX1 complex with mal-positioned and thus not degradable NFE2L2 allows newly translated NFE2L2 to accumulate and translocate into the nucleus to stimulate transcription (Tong et al, 2006; Tong et al, 2007; reviewed in Baird and Yamamoto, 2020). This NFE2L2-KEAP1 interaction is also known to be regulated negatively by multiple proteins like PALB2, DPP3 and AMER(WTX1) which competitively bind with NFE2L2/KEAP1 and allow NFE2L2 nuclear translocation. They play an important role in NFE2L2 regulation to other pathways (Mizukami et al, 2012; Lu et al, 2017; Camp et al, 2012). In addition to that, this NFE2L2-KEAP1 binding is also regulated by succinylation of KEAP1 as cysteine residue and inhibits KEAP1 binding with NRF2 in FH mutant (LOF) condition (Ooi et al, 2011).
KEAP1 and NFE2L2 mutations occur in several tumor types and KEAP1 and NFE2L2 mutations occur at a frequency of around 25% in lung cancer. The NFE2L2 pathway has multiple pro-tumorigenic functions, and NFE2L2 levels are increased in head and neck squamous cell carcinoma (HNSCC). KEAP1 somatic mutant C23Y is observed in tumors from approximately 15% of patients with lung cancer (Hayes & McMahon 2009).
Where:
  KEAP1:NEDD8-CUL3:RBX1:NFE2L2 = complex of 2 KEAP1:NEDD8-CUL3:RBX1, NFE2L2
Evidence (PubMed): 15367669, 32284348, 9887101, 15572695, 22014576, 15601839, 17081101, 17785452, 16790436, 23986495, 24366543, 19321346, 15282312
Follows, from another pathway: MYC- and NICD1-dependent NFE2L2 gene expression (in Regulation of NFE2L2 gene expression)
Followed by: step 13, step 12

(12) KEAP1:NEDD8-CUL3:RBX1 complex ubiquitinates NFE2L2
Inputs: KEAP1:NEDD8-CUL3:RBX1:NFE2L2 + 3 ubiquitin
Outputs: ub-NFE2L2:KEAP1:NEDD8-CUL3:RBX1
Takes place in: cytosol
Catalyst: KEAP1:NEDD8-CUL3:RBX1:NFE2L2, ubiquitin protein ligase activity (active unit: RBX1) (EC 2.3.2.-)
Negative regulators: NFE2L2 inducers:KEAP1:CUL3:RBX1:NFE2L2 (active unit: NFE2L2 inducers) | ROS
The KEAP1:CUL3:RBX1 E3-ubiquitin ligase complex is a negative regulator of Nuclear factor erythroid 2-related (NFE2L2). In the absence of oxidative alterations this E3-ubiquitin ligase complex is bound to NFE2L2 and targets it for ubiquitination (Cullinan et al, 2004; Kobayashi et al, 2004; reviewed in Baird and Yamamoto, 2020).
Where:
  ub-NFE2L2:KEAP1:NEDD8-CUL3:RBX1 = complex of 2 KEAP1:NEDD8-CUL3:RBX1, ub-NFE2L2
  ub-NFE2L2: with ubiquitinylated lysine
  NFE2L2 inducers:KEAP1:CUL3:RBX1:NFE2L2 = complex of KEAP1:NEDD8-CUL3:RBX1:NFE2L2, NFE2L2 inducers
  NFE2L2 inducers = any of sulforaphane, MMF, DMF
  sulforaphane = sulforaphane [Guide to Pharmacology:6569]
  MMF = monomethyl fumarate [Guide to Pharmacology:5786]
  DMF = dimethyl fumarate [Guide to Pharmacology:7045]
  ROS = reactive oxygen species
Evidence (PubMed): 15367669, 32284348, 15282312
Followed by: step 15

(13) NFE2L2 inducers bind to KEAP1:CUL3:RBX1:NFE2L2
Inputs: KEAP1:NEDD8-CUL3:RBX1:NFE2L2 + NFE2L2 inducers
Outputs: NFE2L2 inducers:KEAP1:CUL3:RBX1:NFE2L2
Takes place in: cytosol
KEAP1:CUL3:RBX1-mediated degradation of NFE2L2 is relieved in the presence of oxidative or electrophilic stress, allowing NFE2L2 to translocate to the nucleus to support expression of target genes. NFE2L2 'inducers' are a varied group of endogenous and extracellular chemicals, including a number of pharmaceutical compounds approved for clinical use (reviewed in Cuadrado, 2019; Baird and Yamamoto, 2020).
The mechanism by which NFE2L2:KEAP1 complex senses the oxidative stress and triggers NFE2L2 nuclear localization is unclear. It has been proposed that KEAP1, which is rich in reactive cysteines, may directly sense the oxidative stress via thiol modification and undergo conformational changes that stabilize NFE2L2 (Itoh et al. 1999). The reactive cysteine residues within KEAP1 undergo oxidation and form an intramolecular disulfide bond. Human KEAP1 has 27 cysteine residues and among those C257, C273, C288 and C297 are most reactive and can be oxidized. C273 of one KEAP1 molecule probably forms an intermolecular disulfide bridge with C288 of a second KEAP1 molecule (Zhang & Hannink 2003, Wakabayashi et al. 2004; reviewed in Baird and Yamamoto, 2020). Different NFE2L2 inducers can be grouped on the basis of which KEAP1 cysteine residues are involved in mediating their response (reviewed in Baird and Yamamoto, 2020).
NFE2L2 inducers (e.g. sulforaphane, fumarates, and their derivatives) block ubiquitination of NFE2L2 by binding more or less irreversibly to L-cysteine 151 and other cysteine residues of KEAP1 (Brennan et al, 2015; Hu et al, 2011; Unni et al, 2020; Zhu et al, 2019). This strongly enhances induction of expression of all genes with antioxidant response elements (ARE), including HMOX1 and NQO1, among many others (Hong et al, 2005; reviewed in Baird and Yamamoto, 2020).
Sulforaphane has proved to be an effective chemoprotective agent in cell culture, carcinogen-induced and genetic animal cancer models, as well as in xenograft models of cancer (Clarke et al, 2008). These preclinical studies demonstrate chemopreventive mode of actions of isothiocyanates, mainly related to a) detoxification (induction of phase II enzymes), b) anti-inflammatory properties by down-regulation of NFkappaB activity, c) cyclin-mediated cell cycle arrest and d) epigenetic modulation by inhibition of histone deacetylase activity. First prospective clinical trials were promising in patients with risk of prostate cancer recurrence (Gründemann and Huber, 2018; Kamal et al, 2020)
In cancer treatment, sulforaphane exhibited promising inhibitory effects on breast cancer, lung cancer, liver cancer, and other malignant tumors (Wu et al, 2020)
Five clinical trials showed a significant positive correlation between sulforaphane use and autism spectrum disorder (ASD) behavior and cognitive function. The current evidence shows with minimal side effects observed that sulforaphane appears to be a safe and effective treatment option for ASD (McGuinness and Kim, 2020).
Dimethyl fumarate (DMF) was effective in reducing the proportion of patients with MS relapse at 2 years (primary endpoint of DEFINE) and the annualized relapse rate (primary endpoint of CONFIRM) compared with placebo, with reduced disability progression also observed with the drug versus placebo in DEFINE. Dimethyl fumarate also reduced disease activity measures relative to placebo in these trials (Burness and Deeks, 2014; Xu et al, 2015). DMF is completely metabolized to monomethyl fumarate (MMF), and by giving it directly the usually mild side effects are alleviated further (Wynn et al, 2020).
Sulforaphane and dimethyl fumarate show IFN-independent antiviral activity. Both inhibit SARS-CoV-2 replication in vitro. Sulforaphane also inhibits seasonal coronavirus HCoV-OC43 (Olagnier et al, 2020; Ordonez et al, 2021).
Evidence (PubMed): 32111265, 29111351, 32629403, 32284348, 18504070, 30610225, 14585973, 25793262, 24623127, 33013262, 25900414, 16359182, 33009401, 33791708, 21391649, 14764894, 30599261, 32672401, 32152852

(14) UBXN7 binds VCP hexamer:UBF1:NPLOC4
Inputs: NPLOC4:UFD1:VCP hexamer + UBXN7
Outputs: UBXN7:NPLOC4:UBF1:VCP hexamer
Takes place in: cytosol
UBXN7 interacts with a complex of VCP, UBF1 and NPLOC4 to promote the CRL3- and 26 S proteasome-mediated degradation of factors such as NFE2L2 (Alexandru et al, 2008; Tao et al, 2017).
Where:
  NPLOC4:UFD1:VCP hexamer = complex of NPLOC4:UFD1, VCP hexamer
  NPLOC4:UFD1 = complex of NPLOC4, UFD1
  VCP hexamer = complex of 6 VCP
  UBXN7:NPLOC4:UBF1:VCP hexamer = complex of NPLOC4:UFD1, VCP hexamer, UBXN7
Evidence (PubMed): 28115426, 18775313
Followed by: step 15

(15) UBXN7:UBF1:NPLOC4:VCP hexamer binds NFE2L2:CRL3 complex
Inputs: ub-NFE2L2:KEAP1:NEDD8-CUL3:RBX1 + UBXN7:NPLOC4:UBF1:VCP hexamer
Outputs: ub-NFE2L2:KEAP1:NEDD8-CUL3:RBX1:UBXN7:UBF1:NPLOC4:VCP hexamer
Takes place in: cytosol
VCP (also known as p97) is a hexameric ATPase with known roles in extracting ubiquinated substrates from multimeric E3 ligase complexes to promote their degradation by the 26S proteasome (Richly et al, 2005; Meyer et al, 2000; Rape et al, 2001; Tao et al, 2017; reviewed in van den Boom and Meyer, 2018). VCP has been shown to promote the extraction of ubiquitinated NFE2L2 from the KEAP1:CUL3:RBX1 complex in association with co-factors UBF1 and NPLOC4. UBXN7 also plays a role in the regulation of NFE2L2 protein levels, and interacts with VCP, UBF1 and NPLOC4 (Tao et al, 2017; Di Gregario et al, 2021).
Where:
  ub-NFE2L2:KEAP1:NEDD8-CUL3:RBX1:UBXN7:UBF1:NPLOC4:VCP hexamer = complex of ub-NFE2L2:KEAP1:NEDD8-CUL3:RBX1, UBXN7:NPLOC4:UBF1:VCP hexamer
Evidence (PubMed): 29153394, 15652483, 28115426, 11733065, 33444648, 10811609
Followed by: step 16

(16) Ubiquitinated NFE2L2 is extracted from CRL3 complex for degradation
Inputs: ub-NFE2L2:KEAP1:NEDD8-CUL3:RBX1:UBXN7:UBF1:NPLOC4:VCP hexamer
Outputs: UBXN7:NPLOC4:UBF1:VCP hexamer + 2 KEAP1:NEDD8-CUL3:RBX1 + ub-NFE2L2
Takes place in: cytosol
The complex of VCP/p97 with cofactors UFD1, NPLOC4 and UBXN7 extract ubiquitinated NFE2L2 from the KEAP1-CUL3 ubiquitin ligase complex prior to its 26S proteasome-mediated degradation (Tao et al, 2017; Di Gregorio et al, 2021; reviewed in van den Boom and Meyer, 2020).
Evidence (PubMed): 29153394, 28115426, 33444648
Followed by: step 17

(17) 26S proteasome degrades Ub-NFE2L2
Inputs: ub-NFE2L2
Outputs: ubiquitin
Takes place in: cytosol
Catalyst: 26S proteasome, endopeptidase activity
Ubiquitinated Nuclear factor erythroid 2-related (NFE2L2) undergoes proteasomal degradation and this maintains the protein level and activity at low levels. (Kobayashi et al, 2004; McMahon et al, 2003)
Where:
  26S proteasome = complex of 20S CP, 19S regulatory particle
  20S CP = complex of 2 20S CP inner ring, 2 20S CP outer ring
  20S CP inner ring = complex of PSMB3, PSMB7, PSMB5, PSMB6, PSMB4, PSMB2, PSMB1
  20S CP outer ring = complex of PSMA6, PSMA3, PSMA7, PSMA1, PSMA5, PSMA2, PSMA4
  19S regulatory particle = complex of 19S RP lid, 19S RP base
  19S RP lid = complex of PSMD8, LP2
  LP2 = complex of 19S RP Lid Module 1, 19S RP LP3
  19S RP Lid Module 1 = complex of PSMD11, RPN8:RPN5:RPN9:RPN11
  RPN8:RPN5:RPN9:RPN11 = complex of PSMD14, PSMD7, PSMD12, PSMD13
  19S RP LP3 = complex of PSMD6, PSMD3, SEM1
  19S RP base = complex of ADRM1, PSMD1, RPT5:RPT4, PSMC2:PSMC1:PSMD2, RPT3:RPT6
  RPT5:RPT4 = complex of PSMC6, PSMC3
  PSMC2:PSMC1:PSMD2 = complex of RPT1:RPT2, PSMD2
  RPT1:RPT2 = complex of PSMC1, PSMC2
  RPT3:RPT6 = complex of PSMC5, PSMC4
Evidence (PubMed): 12682069, 15282312

(18) MUL1 ubiquitinates UBXN7
Inputs: UBXN7 + 3 ubiquitin
Outputs: ub-UBXN7
Takes place in: cytosol
Catalyst: MUL1 dimer [mitochondrial outer membrane], ubiquitin protein ligase activity (EC 2.3.2.-)
MUL1 is an E3 ligase located in the outer mitochondrial membrane with its RING domain facing the cytosol. MUL1 ubiquitinates the cullin scaffold/adaptor protein UBXN7 at lysine residues K14 and K412, promoting its 26S proteasome-dependent degradation (Cilenti et al, 2020, DiGregorio et al, 2021).
Protein levels of UBXN7, in turn, govern the stability and and activity of various cullin E3 ligase complexes, including the VHL:CUL2 ligase complex and the KEAP1:CUL3 ligase complex. Ubiquitination by these CRL cullin ligase complexes promote the degradation of transcription factors such as HIF1alpha and NFE2L2, which play roles in the response to hypoxia and oxidative stress (Iwai et al. 1999, Kamura et al. 2000, Ohh et al. 2000, Groulx and Lee 2002, Maynard et al. 2003; Tao et al, 2017; Itoh et al. 1999, Cullinan et al. 2004, Kobayashi et al. 2004, Zhang et al. 2004, Furukawa & Xiong 2005). High levels of UBXN7 lead to HIF1alpha accumulation, whereas low levels of UBXN7 correlate with an increase in NFE2L2 protein.
By regulating UBXN7 levels in response to reactive oxygen species and hypoxic stress, MUL1 affects the protein levels of HIF1alpha and NFE2L2 and ultimately their targets and may contribute to a switch between glycolysis and oxidative phosphorylation. The role of MUL1 in regulating these factors through UBXN7 protein levels may contribute to the Warburg effect, common in many cancers, where cells switch to glycolysis even in the presence of adequate oxygen. Consistent with this, downregulation of UBXN7 is associated with increased oxidative phosphorylation while high levels of UBXN7 promote glycolysis (Cilenti et al, 2020; Di Gregorio et al, 2021).
Where:
  ub-UBXN7: with ubiquitinylated lysine at 14, ubiquitinylated lysine at 412
  MUL1 dimer = complex of 2 MUL1
Evidence (PubMed): 32005965, 10878807, 15367669, 33444648, 9887101, 15572695, 15601839, 12538644, 10535940, 28115426, 10973499, 12101228, 15282312
Followed by: step 19

(19) ub UBXN7 is degraded by the 26S proteasome
Inputs: ub-UBXN7
Outputs: ubiquitin
Takes place in: cytosol
Catalyst: 26S proteasome, endopeptidase activity
After MUL1-dependent ubiquitination, UBXN7 is degraded by the 26 S proteasome. This results in increased levels of NFE2L2 and corresponding decreased levels in HIF1alpha (Cilenti et al, 2020; Di Gregorio et al, 2021).
Evidence (PubMed): 32005965, 33444648

(20) PKC phosphorylates NRF2
Inputs: ATP + NFE2L2
Outputs: p-S40-NFE2L2 + ADP
Takes place in: cytosol
Catalyst: PRKCD, diacylglycerol-dependent, calcium-independent serine/threonine kinase activity (EC 2.7.11.13)
Activated by: ROS
In response to oxidative stress, protein kinase C (PKC) phosphorylates NFE2L2 (NRF2) at residue serine 40 (Ser-40). It has been demonstrated that NRF2 phosphorylation at Ser-40 facilitates its nuclear translocation (Huang et al. 2002).
Where:
  p-S40-NFE2L2: with O-phospho-L-serine at 40
Evidence (PubMed): 12198130
Follows, from another pathway: MYC- and NICD1-dependent NFE2L2 gene expression (in Regulation of NFE2L2 gene expression)
Followed by: step 22

(21) CK2 phosphorylates NFE2L2
Inputs: ATP + NFE2L2
Outputs: p-S,T-NFE2L2 + ADP
Takes place in: cytosol
Catalyst: Casein kinase II, protein serine/threonine kinase activity (EC 2.7.11.-)
Activated by: ROS
Upon stimulation by oxidative/electrophilic stress, Nuclear factor erythroid 2-related NFE2L2 (NRF2) is phosphorylated at the transcription activation domain (TA) by Casein kinase 2 (CK2). Deletional analysis revealed the transcription activation domains Neh4 (Nrf2-ECH homology 4) and Neh5 (Nrf2-ECH homology 5) as major regions necessary for the phosphorylation. The phosphorylation of these sites correlates with NFE2L2 translocation into the nucleus and this translocation is reduced in the presence of a CK2 inhibitor (Apopa et al. 2008, Pi et al. 2007).
Where:
  p-S,T-NFE2L2: with O-phospho-L-serine, O-phospho-L-threonine
  Casein kinase II = complex of 2 CSNK2B, 2 CSNK2(A1:A1/A1:A2/A2:A2)
  CSNK2(A1:A1/A1:A2/A2:A2) = any of CSNK2A1 dimer, CSNK2A2 dimer, CSNK2A1:CSNK2A2
  CSNK2A1 dimer = complex of 2 CSNK2A1
  CSNK2A2 dimer = complex of 2 CSNK2A2
  CSNK2A1:CSNK2A2 = complex of CSNK2A2, CSNK2A1
Evidence (PubMed): 18273910, 17512459
Follows, from another pathway: MYC- and NICD1-dependent NFE2L2 gene expression (in Regulation of NFE2L2 gene expression)
Followed by: step 22

(22) NRF2 translocates into nucleus
Inputs: p-NFE2L2 [cytosol]
Outputs: p-NFE2L2 [nucleoplasm]
Activated by: Active AKT [cytosol]
Upon activation by electrophiles or reactive oxygen species Nuclear factor erythroid 2-related (NFE2L2, NRF2) accumulates in the nucleus. The mechanism by which this translocation occurs is not entirely elucidated. NFE2L2 possess two functional nuclear localization signals (NLS) one near the N-terminal region (murine NFE2L2 42-53 aa) and the other (residues 587-593) in the C-terminal region which may function in the nuclear import. It has also been demonstrated that importins might be involved in the nuclear translocation of NFE2L2. NFE2L2 associates especially with importin alpha 5 and beta 1 (Theodore et al. 2008). Nuclear import of NFE2L2 has been shown to be stimulated downstream of active PI3K signaling (Joung et al, 2007; Li et al, 2006; Martin et al, 2004). Similarly, activation of the NFE2L2 pathway has been observed downstream of some oncogenes (Best et al, 2021; Tang et al, 2021; Mitsuishi et al, 2012; De Nicola et al, 2011; Wakabayashi et al, 2014; reviewed in He et al, 2020; Kitamura and Motohashi, 2018). NFE2L2 contributes to oncogenesis through metabolic reprogramming to support proliferation and through enhanced detoxification and antioxidation capabilities (reviewed in He et al, 2020; Kitamura and Motohashi, 2018). Activation of the PI3K pathway through inactivation of PTEN and KEAP1 increases the levels of T308 phosphorylated AKT, and promotes the nuclear accumulation of NFE2L2, stimulating expression of target genes (Mitsuishi et al, 2012; Best et al, 2021).
Where:
  p-NFE2L2 = any of p-S,T-NFE2L2, p-S40-NFE2L2
  Active AKT = any of p-T308,S473-AKT1, p-T309,S474-AKT2, p-T305,S472-AKT3
  p-T308,S473-AKT1: with O-phospho-L-threonine at 308, O-phospho-L-serine at 473
  p-T309,S474-AKT2: with O-phospho-L-threonine at 309, O-phospho-L-serine at 474
  p-T305,S472-AKT3: with O-phospho-L-threonine at 305, O-phospho-L-serine at 472
Evidence (PubMed): 32640524, 16962933, 14688281, 29526543, 24298019, 29450944, 17979524, 33859744, 18238777, 21734707, 22789539
Leads on, in another pathway, to: NFE2L2 binds the IDH1 gene (in NFE2L2 regulating TCA cycle genes); NFE2L2 binds the GSR gene (in NFE2L2 regulating anti-oxidant/detoxification enzymes); NFE2L2 binds the TALDO1 gene (in NFE2L2 regulates pentose phosphate pathway genes); NFE2L2 binds the ME1 gene (in NFE2L2 regulating TCA cycle genes); NFE2L2 binds the SRXN1 gene (in NFE2L2 regulating anti-oxidant/detoxification enzymes); NFE2L2 binds the PGD gene (in NFE2L2 regulates pentose phosphate pathway genes); NFE2L2 binds CREBBP,EP300 (in Nuclear events mediated by NFE2L2); NFE2L2 and MAFG bind the SQSTM1 gene (in Nuclear events mediated by NFE2L2); GSK3B phosphorylates p-NFE2L2 (in GSK3B and BTRC:CUL1-mediated-degradation of NFE2L2); NFE2L2 and MAFK bind the HMOX1 gene (in NFE2L2 regulating anti-oxidant/detoxification enzymes); PRKAA2 phosphorylates nuclear NFE2L2 (in Nuclear events mediated by NFE2L2); NFE2L2 binds the PRDX1 promoter (in NFE2L2 regulating anti-oxidant/detoxification enzymes); NFE2L2 binds the TKT gene (in NFE2L2 regulates pentose phosphate pathway genes); NFE2L2 binds the GSTA3 promoter (in NFE2L2 regulating anti-oxidant/detoxification enzymes)

(23) EIF2AK3 phosphorylates NFE2L2
Inputs: ATP + NFE2L2
Outputs: p-S,T-NFE2L2 + ADP
Takes place in: cytosol
Catalyst: EIF2AK3 [endoplasmic reticulum membrane], protein serine/threonine kinase activity (EC 2.7.11.-)
EIF2AK3 directly phosphorylates NFE2L2 and induces dissociation of KEAP1 from NFE2L2 thus inducing nuclear transport (Cullinan et al, 2003). This observation is primarily in mice but this regulation significance is well-reported in human diseases like AML (Jang et al, 2020).
Evidence (PubMed): 32293500, 14517290
Follows, from another pathway: MYC- and NICD1-dependent NFE2L2 gene expression (in Regulation of NFE2L2 gene expression); NFkB dependent NFE2L2 expression (in Regulation of NFE2L2 gene expression); NFE2L2 dependent NFE2L2 expression (in Regulation of NFE2L2 gene expression)

(24) PRKCI phosphorylates NFE2L2
Inputs: ATP + NFE2L2
Outputs: ADP + p-S40-NFE2L2
Takes place in: cytosol
Catalyst: PRKCI, protein serine/threonine kinase activity (EC 2.7.11.-)
Phosphorylation of NFE2L2 Ser40 by PRKCI (PKC iota, an atypical PKC) is involved in the nuclear translocation and ARE transactivation of NFE2L2 by oxidative stress (Numazawa et al, 2003)
Evidence (PubMed): 12700136
Follows, from another pathway: MYC- and NICD1-dependent NFE2L2 gene expression (in Regulation of NFE2L2 gene expression); NFkB dependent NFE2L2 expression (in Regulation of NFE2L2 gene expression); NFE2L2 dependent NFE2L2 expression (in Regulation of NFE2L2 gene expression)

Members (sub-pathways included) (120): ABCC1, ABCC3, ABCF2, ABCG2, ADRM1, AKT1, AKT2, AKT3, AMER1, AREG, ATF4, BACH1, BCL2, BCL2L1, BRCA1, BTRC, CCL2, CDKN1A, CDKN2A, CHD6, CREBBP, CSNK2A1, CSNK2A2, CSNK2B, CUL1, CUL3, DPP3, EGF, EIF2AK3, EP300, FBXL17, G6PD, GCLC, GCLM, GRIK1-AS2, GSK3B, GSR, GSTA1, GSTA3, HMOX1, IDH1, IL8, KEAP1, MAFG, MAFK, MAP1LC3B, ME1, MIR155, MIR196A1, MIR98, MIRLET7B, MIRLET7C, MUL1, MYC, NFE2L2, NFKB1, NOTCH1, NPLOC4, NQO1, PALB2, PDGFA, PGD, PRDX1, PRKAA2, PRKCD, PRKCI, PSMA1, PSMA2, PSMA3, PSMA4, PSMA5, PSMA6, PSMA7, PSMB1, PSMB2, PSMB3, PSMB4, PSMB5, PSMB6, PSMB7, PSMC1, PSMC2, PSMC3, PSMC4, PSMC5, PSMC6, PSMD1, PSMD11, PSMD12, PSMD13, PSMD14, PSMD2, PSMD3, PSMD6, PSMD7, PSMD8, RBX1, RELA, RPS27A, SEM1, SESN1, SESN2, SKP1, SKP2, SLC7A11, SOD3, SP1, SQSTM1, SRXN1, TALDO1, TKT, TRIM21, TXN, TXNRD1, UBA52, UBB, UBC, UBXN7, UFD1, VCP
Hepatitis B virus genes: X